7 reactions in ModelSEED biochemistry, ordered through shared intermediates.

1. H2O + 2 ATP + L-Glutamine + H2CO3 <=> 2 ADP + Phosphate + L-Glutamate + 2 H+ + Carbamoylphosphate
  hydrogen-carbonate:L-glutamine amido-ligase (ADP-forming, carbamate-phosphorylating), rxn00414; EC 6.3.5.5; dG'0 -4.0 +/- 2.0 kcal/mol (dGPredictor)
2. L-Aspartate + Carbamoylphosphate <=> Phosphate + H+ + N-Carbamoyl-L-aspartate
  carbamoyl-phosphate:L-aspartate carbamoyltransferase, rxn01018; EC 2.1.3.2; dG'0 -5.2 +/- 0.0 kcal/mol (openTECR)
3. H2O + S-Dihydroorotate <=> H+ + N-Carbamoyl-L-aspartate
  (S)-dihydroorotate amidohydrolase, rxn01465; EC 3.5.2.3; dG'0 -1.1 +/- 0.5 kcal/mol (openTECR)
4. H+ + Orotidylic acid => CO2 + UMP
  orotidine-5'-phosphate carboxy-lyase (UMP-forming), rxn00710; EC 4.1.1.23
5. NAD + S-Dihydroorotate <=> NADH + H+ + Orotate
  (S)-dihydroorotate:NAD+ oxidoreductase, rxn01361; EC 1.3.1.14, 1.3.3.2; dG'0 3.8 +/- 0.7 kcal/mol (openTECR)
6. PPi + Orotidylic acid <=> PRPP + Orotate
  Orotidine-5'-phosphate:diphosphate phospho-alpha-D-ribosyl-transferase, rxn01362; EC 2.4.2.10; dG'0 -1.3 +/- 0.6 kcal/mol (openTECR)
7. Phosphate + H+ => L-Aspartate + Carbamoylphosphate
  unnamed reaction, rxn46468; EC 2.1.3.2

The MetaCyc pathway above is UMP biosynthesis III.
Classes: UMP Biosynthesis; Pyrimidine Ribonucleotide De Novo Biosynthesis; Pyrimidine Nucleotide De Novo Biosynthesis; Pyrimidine Nucleotide Biosynthesis; Nucleoside and Nucleotide Biosynthesis